Trifluoperazine hydrochloride (JAN/USP)
KEGG drug D00799
Also called: Stelazine (TN)

[Properties]
* Formula: C21H24F3N3S. 2HCl
* Exact mass: 479.1177
* Mol weight: 480.42

[Efficacy]
* Antipsychotic, Sedative-hypnotic, Dopamine D2 receptor antagonist

[Diseases]
* Schizophrenia

[Targets]
* DRD2

[Pathways of the targets]
* Neuroactive ligand-receptor interaction (hsa04080)
* Dopaminergic synapse (hsa04728)

[Class]
* Neuropsychiatric agent
* DG01478  Dopamine antagonist
* DG01474  Dopamine D2-receptor antagonist
* DG03200  Antipsychotic agent
* DG01905  Phenothiazine antipsychotics

[Products]
* TRIFLUOPERAZINE HYDROCHLORIDE (Bryant Ranch Prepack), TRIFLUOPERAZINE HYDROCHLORIDE (Bryant Ranch Prepack), TRIFLUOPERAZINE HYDROCHLORIDE (Bryant Ranch Prepack), TRIFLUOPERAZINE HYDROCHLORIDE (Bryant Ranch Prepack), TRIFLUOPERAZINE HYDROCHLORIDE (Mylan Institutional), TRIFLUOPERAZINE HYDROCHLORIDE (Mylan Pharmaceuticals), TRIFLUOPERAZINE HYDROCHLORIDE (REMEDYREPACK), TRIFLUOPERAZINE HYDROCHLORIDE (REMEDYREPACK), TRIFLUOPERAZINE HYDROCHLORIDE (REMEDYREPACK), TRIFLUOPERAZINE HYDROCHLORIDE (Safecor Health LLC), TRIFLUOPERAZINE HYDROCHLORIDE (Sandoz)

[Classification]
* Anatomical Therapeutic Chemical (ATC) classification > N NERVOUS SYSTEM > N05 PSYCHOLEPTICS > N05A ANTIPSYCHOTICS > N05AB Phenothiazines with piperazine structure > N05AB06 Trifluoperazine
* USP drug classification > Antipsychotics > 1st Generation/Typical > Trifluoperazine
* Drug groups > Neuropsychiatric agent > DG01478  Dopamine antagonist > DG01474  Dopamine D2-receptor antagonist > DG00877  Trifluoperazine
* Drug groups > Neuropsychiatric agent > DG03200  Antipsychotic agent > DG01905  Phenothiazine antipsychotics > DG00877  Trifluoperazine
* Target-based classification of drugs > G Protein-coupled receptors > Rhodopsin family > Dopamine > DRD2

[Comment]
* Phenothiazine derivative
* ATC code: N05AB06
* Chemical structure group: DG00877
* Product (DG00877): D00799<US>

[Cross-references]
* CAS: 440-17-5
* PubChem: 7847864
* ChEBI: 9710
* LigandBox: D00799
* NIKKAJI: J371.962F
